Pathway: dTTP biosynthesis
Organism: Bacillus atrophaeus

Class: Pyrimidine metabolism

Member: Thymidylate synthase, gene thyA, UniProt O30394, EC 2.1.1.45
  dUMP + (6R)-5,10-methylene-5,6,7,8-tetrahydrofolate = 7,8-dihydrofolate + dTMP [RHEA:12104]
  Location: Cytoplasm
  Evidence for the pathway: by sequence model
